Ligand: neurotrophin-3
Type: peptide

Targets:
- nerve growth factor receptor [NGFR] (non-selective; human)
- neurotrophic receptor tyrosine kinase 3 [NTRK3] (non-selective; human)